Pathway figure: Toll-like receptors (TLR) 4-mediated signaling of innate immune responses
Paper: Transcriptional Activation of Inflammatory Genes: Mechanistic Insight into Selectivity and Diversity. Afsar U. Ahmed, et al. Biomolecules. 2015 Dec;5(4):3087-3111. PMC4693271, F1
Text mining of the figure suggests these Homo sapiens genes: TLR4, MAL, MYD88, TRAF3, TRAF6, TAB3, TAB2, IRF3, RELB

Caption: Toll-like receptors (TLR) 4-mediated signaling of innate immune responses. Binding of lipopolysaccharide (LPS) to TLR4 initiates a signaling complex by the recruitment of MyD88 and TIR domain-containing adaptor protein inducing IFN-β (TRIF), to the receptor. The MyD88-dependent signaling pathway activates transcriptional activation of pro-inflammatory cytokines via the activation of both NF-κB and mitogen-activated protein kinase (MAPK) s. The MyD88-independent pathway is mediated by TRIF and culminates in the production of type-1 interferons (IFN).
